Leukocyte cell-cell adhesion mediated by ICAM3 receptor ligand and integrin ITGAD:ITGB2 complex receptor (HUMAN)
GO-CAM causal activity model. Organism: Homo sapiens.

Activities:
1. receptor ligand activity, enabled by ICAM3 [direct assay: PMID 1448173]
   input: integrin alphaD-beta2 complex [PMID 8777714]
   occurs in: plasma membrane [PMID 8459213]
   part of: cell-cell adhesion mediated by integrin [PMID 8777714]
   directly positively regulates (+) step 2 (integrin alphaD-beta2 complex cell adhesion receptor activity)

2. cell adhesion receptor activity, enabled by integrin alphaD-beta2 complex (made of ITGAD, ITGB2) [direct assay: PMID 8777714]
   occurs in: plasma membrane (part of leukocyte) [PMID 25415295]
   part of: cell-cell adhesion mediated by integrin [PMID 8777714]

Gene products: ICAM3, ITGAD, ITGB2